Pathway: 5,6,7,8-tetrahydromethanopterin biosynthesis
Organism: Methylorubrum extorquens (strain ATCC 14718 / DSM 1338 / JCM 2805 / NCIMB 9133 / AM1) (Methylobacterium extorquens)

Class: Cofactor biosynthesis

Member: Dihydromethanopterin reductase, gene dmrA (MexAM1_META1p4312), UniProt C5B2R8, EC 1.5.1.47
  5,6,7,8-tetrahydromethanopterin + NAD(+) = 7,8-dihydromethanopterin + NADH + H(+) [RHEA:35823] PMID:15028691
  5,6,7,8-tetrahydromethanopterin + NADP(+) = 7,8-dihydromethanopterin + NADPH + H(+) [RHEA:35819] PMID:15028691
  Function: Catalyzes the reduction of dihydromethanopterin (H(2)MPT) to tetrahydromethanopterin (H(4)MPT). Shows preference for NADPH rather than NADH as electron donor. Does not reduce dihydrofolate.
  Evidence for the pathway: experimental (PMID:15028691)
